Organism: Mus musculus
Source: miRTarBase
Content: experimentally tested microRNA to target interactions; genes are those of the organism named

Repressed targets with strong evidence (1):
- Pten (phosphatase and tensin homolog): Luciferase reporter assay, Northern blotting, Immunohistochemistry (IHC), RNA-seq, In situ hybridization; PMID 32273274

microRNA: mmu-miR-486b-3p
